TRM732 (SGD:S000004872)
Organism: Saccharomyces cerevisiae S288C
Type: Gene Ontology causal activity model

Annotated activities:
- TRM732 has no recorded molecular function [no data found: GO_REF:0000015]
- TRM732 acts in wobble position ribose methylation [mutant phenotype: PMID 22912484]
Other statements:
- TRM732 (located in cytoplasm) [high throughput direct assay: PMID 14562095]